Pathway figure: NRF2 signaling pathway in the context of environmental pollutants induced redox toxicity and its regulation
Paper: Redox toxicology of environmental chemicals causing oxidative stress. Fuli Zheng, et al. Redox Biol. 2020 Jul;34:101475. PMC7327986, Fig. 5
Text mining of the figure suggests these Homo sapiens genes: AR, EGFR, PTEN, KEAP1, HSF1

Caption: NRF2 signaling pathway in the context of environmental pollutants induced redox toxicity and its regulation. Exposure of environmental toxicants such as atmospheric pollutants, pesticides and heavy metals could cause oxidative stress, including ROS and electrophiles. Besides the well-known PTP1B/EGFR, PTEN/AKT and HSP90/HSF1 pathways, NRF2 can be activated. This NRF2 activation can be induced by the negative regulation of KEAP1 through Cys residues or by the inhibition of KEAP1/NRF2 complex stability via p21, p62 and PKC. Upon the dissociation of KEAP1, NRF2 no longer proceeds to the ubiquitination and degradation, resulting in the translocation to the nucleus. The translocated NRF2 heterodimerizes with other nuclear factors such as sMAF and binds to AREs, driven the activation of detoxing enzymes and antioxidants. This process is also epigenetically regulated. For instance, the hypermethylation of KEAP1 promoter results in NRF2 nuclear translocation, while the hypermethylation of NRF2 promoter represses NRF2. Environmental pollutants could modulate histone acetylation through histone acetyltransferases (HATs) or histone deacetylases (HDACs). Finally, miRNAs and LncRNAs also involve in this regulation process.
